Organism: Homo sapiens
Source: iPTMnet

Substrates (phosphorylation sites) (1):
- APP (amyloid beta precursor protein): T668 (HPRD); PMID 10936190, 15178331, 8764598

Enzyme: BACE2 (beta-secretase 2)
